Pyruvate fermentation to lactate in Acetivibrio thermocellus (strain ATCC 27405 / DSM 1237 / JCM 9322 / NBRC 103400 / NCIMB 10682 / NRRL B-4536 / VPI 7372) (Clostridium thermocellum)

Class: Fermentation

Sub-pathway: (S)-lactate from pyruvate
Step 1 of 1: L-lactate dehydrogenase, gene ldh (Cthe_1053), UniProt Q8KQC4, EC 1.1.1.27
  (S)-lactate + NAD(+) = pyruvate + NADH + H(+) [RHEA:23444]
  Regulation: Allosterically activated by fructose 1,6-bisphosphate (FBP).
  Location: Cytoplasm
  Function: Catalyzes the conversion of lactate to pyruvate.
  Evidence for the pathway: by sequence model
